Reaction: 5-fluorocyclohexadiene-cis,cis-1,2-diol-1-carboxylate:NAD+oxidoreductase (decarboxylating)
KEGG reaction R08112

[Equation]
5-Fluorocyclohexadiene-cis,cis-1,2-diol-1-carboxylate + NAD+ <=> 4-Fluorocatechol + NADH + CO2 + H+

[Compounds]
- NAD+ (C00003, C21H28N7O14P2)
- NADH (C00004, C21H29N7O14P2)
- CO2 (C00011, CO2)
- H+ (C00080, H)
- 4-Fluorocatechol (C16473, C6H5FO2)
- 5-Fluorocyclohexadiene-cis,cis-1,2-diol-1-carboxylate (C16479, C7H7FO4)

[Substrate-product pairs]
- NAD+ / NADH (RC00001)
- 4-Fluorocatechol / 5-Fluorocyclohexadiene-cis,cis-1,2-diol-1-carboxylate (RC00271)

[Pathways]
- Fluorobenzoate degradation (map00364)
- Metabolic pathways (map01100)
- Microbial metabolism in diverse environments (map01120)
- Degradation of aromatic compounds (map01220)

[Enzymes]
- 1,6-dihydroxycyclohexa-2,4-diene-1-carboxylate dehydrogenase (EC 1.3.1.25)

[Orthologs]
- dihydroxycyclohexadiene carboxylate dehydrogenase (benD-xylL, K05783)
